Fatty acid elongation in an organism that the file does not name
Subsystem of OptFlux repository model iCyn731, a genome-scale metabolic model of an organism that the file does not name. It holds 22 reactions and 4 genes.
The model file names no subsystems; reactions are grouped by the subsystem or pathway that their identifiers have in BiGG, VMH, KEGG or MetaCyc, so a group may be only a fragment of its pathway.

1. Hexanoyl-CoA:acetyl-CoA C-acyltransferase, EC 2.3.1.16
   Acetyl-CoA + Hexanoyl-CoA <=> CoA + 3-Oxooctanoyl-CoA  (cytosol)
   Genes: Cyan7425_3064 or Cyan7425_4054

2. (S)-Hydroxyoctanoyl-CoA:NAD+ oxidoreductase, EC 1.1.1.35
   NAD + (S)-Hydroxyoctanoyl-CoA <=> NADH + H+ + 3-Oxooctanoyl-CoA  (cytosol)
   Genes: Cyan7425_3065

3. Decanoyl-CoA:acetyl-CoA C-acyltransferase, EC 2.3.1.16
   Acetyl-CoA + Decanoyl-CoA <=> CoA + 3-Oxododecanoyl-CoA  (cytosol)
   Genes: Cyan7425_3064 or Cyan7425_4054

4. (S)-3-Hydroxydodecanoyl-CoA:NAD+ oxidoreductase, EC 1.1.1.35
   NAD + (S)-3-Hydroxydodecanoyl-CoA <=> NADH + H+ + 3-Oxododecanoyl-CoA  (cytosol)
   Genes: Cyan7425_3065

5. myristoyl-CoA:acetylCoA C-myristoyltransferase, EC 2.3.1.16
   Acetyl-CoA + Myristoyl-CoA <=> CoA + 3-Oxopalmitoyl-CoA  (cytosol)
   Genes: Cyan7425_3064 or Cyan7425_4054

6. (S)-3-Hydroxyhexadecanoyl-CoA:NAD+ oxidoreductase, EC 1.1.1.35
   NAD + (S)-3-Hydroxyhexadecanoyl-CoA <=> NADH + H+ + 3-Oxopalmitoyl-CoA  (cytosol)
   Genes: Cyan7425_3065

7. Octanoyl-CoA:acetyl-CoA C-acyltransferase, EC 2.3.1.16
   Acetyl-CoA + Octanoyl-CoA <=> CoA + 3-Oxodecanoyl-CoA  (cytosol)
   Genes: Cyan7425_3064 or Cyan7425_4054

8. (S)-Hydroxydecanoyl-CoA:NAD+ oxidoreductase, EC 1.1.1.35
   NAD + (S)-Hydroxydecanoyl-CoA <=> NADH + H+ + 3-Oxodecanoyl-CoA  (cytosol)
   Genes: Cyan7425_3065

9. Acetyl-CoA:acetyl-CoA C-acetyltransferase, EC 2.3.1.16
   Acetyl-CoA + Butyryl-CoA <=> CoA + 3-Oxohexanoyl-CoA  (cytosol)
   Genes: Cyan7425_3064 or Cyan7425_4054

10. (S)-Hydroxyhexanoyl-CoA:NAD+ oxidoreductase, EC 1.1.1.35
   NAD + (S)-Hydroxyhexanoyl-CoA <=> NADH + H+ + 3-Oxohexanoyl-CoA  (cytosol)
   Genes: Cyan7425_3065

11. Acyl-CoA:acetyl-CoA C-acyltransferase, EC 2.3.1.16
   Acetyl-CoA + Acyl-CoA <=> CoA + 3-Oxoacyl-CoA  (cytosol)
   Genes: Cyan7425_3064 or Cyan7425_4054

12. (3S)-3-Hydroxyacyl-CoA:NAD+ oxidoreductase, EC 1.1.1.35
   NAD + (S)-3-Hydroxyacyl-CoA <=> NADH + H+ + 3-Oxoacyl-CoA  (cytosol)
   Genes: Cyan7425_3065

13. (3R)-3-Hydroxyacyl-CoA:NADP+ oxidoreductase, EC 1.1.1.36
   NADP + (R)-3-Hydroxyacyl-CoA <=> H+ + NADPH + 3-Oxoacyl-CoA  (cytosol)
   Genes: Cyan7425_4055

14. Lauroyl-CoA:acetyl-CoA C-acyltransferase, EC 2.3.1.16
   Acetyl-CoA + Lauroyl-CoA <=> CoA + 3-Oxotetradecanoyl-CoA  (cytosol)
   Genes: Cyan7425_3064 or Cyan7425_4054

15. (S)-3-Hydroxytetradecanoyl-CoA:NAD+ oxidoreductase, EC 1.1.1.35
   NAD + (S)-3-Hydroxytetradecanoyl-CoA <=> NADH + H+ + 3-Oxotetradecanoyl-CoA  (cytosol)
   Genes: Cyan7425_3065

16. (S)-Hydroxyhexanoyl-CoA hydro-lyase, EC 4.2.1.17
   (S)-Hydroxyhexanoyl-CoA <=> H2O + (2E)-Hexenoyl-CoA  (cytosol)
   Genes: Cyan7425_3065

17. (S)-Hydroxyoctanoyl-CoA hydro-lyase, EC 4.2.1.17
   (S)-Hydroxyoctanoyl-CoA <=> H2O + (2E)-Octenoyl-CoA  (cytosol)
   Genes: Cyan7425_3065

18. (S)-Hydroxydecanoyl-CoA hydro-lyase, EC 4.2.1.17
   (S)-Hydroxydecanoyl-CoA <=> H2O + (2E)-Decenoyl-CoA  (cytosol)
   Genes: Cyan7425_3065

19. (S)-3-Hydroxytetradecanoyl-CoA hydro-lyase, EC 4.2.1.17
   (S)-3-Hydroxytetradecanoyl-CoA <=> H2O + (2E)-Tetradecenoyl-CoA  (cytosol)
   Genes: Cyan7425_3065

20. (S)-3-Hydroxyhexadecanoyl-CoA hydro-lyase, EC 4.2.1.17
   (S)-3-Hydroxyhexadecanoyl-CoA <=> H2O + (2E)-Hexadecenoyl-CoA  (cytosol)
   Genes: Cyan7425_3065

21. (S)-3-Hydroxydodecanoyl-CoA hydro-lyase, EC 4.2.1.17
   (S)-3-Hydroxydodecanoyl-CoA <=> H2O + (2E)-Dodecenoyl-CoA  (cytosol)
   Genes: Cyan7425_3065

22. (3S)-3-Hydroxyacyl-CoA hydro-lyase, EC 4.2.1.17
   (S)-3-Hydroxyacyl-CoA <=> H2O + trans-2-Enoyl-CoA  (cytosol)
   Genes: Cyan7425_3065

Genes: Cyan7425_3064, Cyan7425_4054, Cyan7425_3065, Cyan7425_4055